Organism: Homo sapiens
Source: PhosphoSitePlus regulatory sites

Modified sites with a known effect (2):
- S357 phosphorylation: FARRRKRsVSL____ | process: endocytosis, induced | PMID 28615320
- S359 phosphorylation: RRRKRSVsL______ | function: molecular association, regulation; protein processing; intracellular localization | protein binding: 14-3-3 beta (induced); COPB1 (disrupted) | PMID 21189250

Protein: GPR15 (G protein-coupled receptor 15)
Protein type: GPCR, family 1; Membrane protein, integral; Membrane protein, multi-pass; Receptor, GPCR
UniProt: P49685
